Network: NFASC interactions
KEGG network element N01935, Homo sapiens
Type: Reference

Definition
(GLDN,NRCAM,(CNTN1+CNTNAP1)) == NFASC -> (ANK2/3+SPTAN1+SPTBN),(EZR+ACTB,ACTG1),SCN8A

Steps
1. (GLDN,NRCAM,(CNTN1+CNTNAP1)) (GLDN, NRCAM, (CNTN1+CNTNAP1)) forms a complex with NFASC.
2. NFASC activates (ANK2/3+SPTAN1+SPTBN),(EZR+ACTB,ACTG1),SCN8A ((ANK2, ANK3+SPTAN1+SPTBN1, SPTBN2, SPTBN4, SPTBN5), (EZR+ACTB, ACTG1), SCN8A).

Genes
* GLDN; gliomedin (GeneID 342035)
* NRCAM; neuronal cell adhesion molecule (GeneID 4897)
* CNTN1; contactin 1 (GeneID 1272)
* CNTNAP1; contactin associated protein 1 (GeneID 8506)
* NFASC; neurofascin (GeneID 23114)
* ANK2; ankyrin 2 (GeneID 287)
* ANK3; ankyrin 3 (GeneID 288)
* SPTAN1; spectrin alpha, non-erythrocytic 1 (GeneID 6709)
* SPTBN1; spectrin beta, non-erythrocytic 1 (GeneID 6711)
* SPTBN2; spectrin beta, non-erythrocytic 2 (GeneID 6712)
* SPTBN4; spectrin beta, non-erythrocytic 4 (GeneID 57731)
* SPTBN5; spectrin beta, non-erythrocytic 5 (GeneID 51332)
* EZR; ezrin (GeneID 7430)
* ACTB; actin beta (GeneID 60)
* ACTG1; actin gamma 1 (GeneID 71)
* SCN8A; sodium voltage-gated channel alpha subunit 8 (GeneID 6334)

Network maps
* IgSF CAM signaling (nt06546)

Pathways
* IGSF CAM signaling (hsa04517)

References
* Kalafatakis I et al. Implication of Contactins in Demyelinating Pathologies. Life (Basel) 11:life11010051 (2021) doi:10.3390/life11010051
* Gao Y et al. Impact of Neurofascin on Chronic Inflammatory Demyelinating Polyneuropathy via Changing the Node of Ranvier Function: A Review. Front Mol Neurosci 14:779385 (2021) doi:10.3389/fnmol.2021.779385
* Gennarini G et al. The role of Gpi-anchored axonal glycoproteins in neural development and neurological disorders. Mol Cell Neurosci 81:49-63 (2017) doi:10.1016/j.mcn.2016.11.006
* Leshchyns'ka I and Sytnyk V. Reciprocal Interactions between Cell Adhesion Molecules of the Immunoglobulin Superfamily and the Cytoskeleton in Neurons. Front Cell Dev Biol 4:9 (2016) doi:10.3389/fcell.2016.00009
